MNXR97180: Dethiobiotin synthase

Reaction: (4R,5S)-dethiobiotin + 3 H(+) + ADP + phosphate = (7R,8S)-7,8-diammoniononanoate + CO2 + ATP
Mass and charge balanced.
EC numbers: 6.3.3.3 (dethiobiotin synthase)

The same reaction in each source database:
- BiGG DBTS (Dethiobiotin synthase): ADP C10H12N5O10P2 + Dethiobiotin + 3 H+ + Phosphate = ATP C10H12N5O13P3 + CO2 CO2 + 7,8-Diaminononanoate
- BiGG DBTS_m (Dethiobiotin synthase): ADP C10H12N5O10P2 + 3 H+ + Phosphate + Dethiobiotin = ATP C10H12N5O13P3 + CO2 CO2 + 7,8-Diaminononanoate
- KEGG R03182 (7,8-diaminononanoate:carbon-dioxide cyclo-ligase): ATP + 7,8-Diaminononanoate + CO2 <=> ADP + Orthophosphate + Dethiobiotin
- MetaCyc DETHIOBIOTIN-SYN-RXN: (7R,8S)-diaminononanoate + CO2 + ATP => dethiobiotin + phosphate + ADP + 3 H+
- Rhea 15805: (7R,8S)-7,8-diammoniononanoate + CO2 + ATP = (4R,5S)-dethiobiotin + ADP + phosphate + 3 H(+)
- SABIO-RK 3011: ATP + CO2 + 7,8-Diaminononanoate = ADP + Phosphate + Dethiobiotin
- ModelSEED rxn02277 (7,8-Diaminononanoate:carbon-dioxide cyclo-ligase; 7,8-diaminononanoate:carbon-dioxide cyclo-ligase (ADP-forming); R03182; desthiobiotin synthase; dethiobiotin synthase; dethiobiotinsynthase): ATP + CO2 + 7-8-Diaminononanoate = ADP + Phosphate + 3 H+ + Dethiobiotin
- ModelSEED rxn27785 (DETHIOBIOTIN-SYN-RXN.m; 7,8-Diaminononanoate:carbon-dioxide cyclo-ligase; 7,8-diaminononanoate:carbon-dioxide cyclo-ligase (ADP-forming); desthiobiotin synthase; dethiobiotin synthase; dethiobiotinsynthase): ATP + CO2 + 7-8-Diaminononanoate = ADP + Phosphate + 3 H+ + Dethiobiotin
- VMH DBTS: Carbon dioxide + ATP + 7,8-Diaminononanoate => 3 h + ADP + hydrogenphosphate + Dethiobiotin
